A biochemical reaction

Equation:
Chloric acid + Reduced acceptor <=> Chlorous acid + Acceptor + H2O

Compounds:
- H2O (C00001, H2O)
- Acceptor (C00028)
- Reduced acceptor (C00030)
- Chloric acid (C01485, HClO3)
- Chlorous acid (C01486, HClO2)

Substrate-product pairs:
- Chloric acid / Chlorous acid (RC00956)

This reaction is chlorite:acceptor oxidoreductase.
KEGG reaction R03575

Enzymes:
- chlorate reductase (EC 1.97.1.1)

Cross-references:
- RHEA: 16352
